Compound K Production: Achievements and Perspectives
Compound K Production: Achievements and Perspectives. Luan Luong Chu, et al. Life (Basel). 2023 Jul;13(7). PMC10381408, F3

Biotransformation pathway for CK production by enzymatic reaction and microbes

Candidate Homo sapiens genes, from OCR of the figure and alias matching: ARAF, CMC1, RB1, F2
